MNXR161819: Phospholipid: diacylglycerol acyltransferase (18:1(9Z)/16:1(9Z)/16:1(9Z))

Reaction: Phosphatidylethanolamine(14:0/16:1(9Z)) (MNXM1093836) + 1,2-Diacyl-sn-glycerol (1-(9Z)-octadecenoyl,2-(9Z)-hexadecenoyl, 18:1(9Z)/16:1(9Z)) (MNXM147343) = Triacylglycerol (18:1(9Z)/16:1(9Z)/16:1(9Z)) (MNXM1094216) + 1-tetradecanoyl-sn-glycero-3-phosphoethanolamine (MNXM1369092)
Not balanced or not checked.
Compounds:
- Phosphatidylethanolamine(14:0/16:1(9Z)) (MNXM1093836; biggM:pe1401619Z)
- 1,2-Diacyl-sn-glycerol (1-(9Z)-octadecenoyl,2-(9Z)-hexadecenoyl, 18:1(9Z)/16:1(9Z)) (MNXM147343; biggM:12dgr1819Z1619Z)
- Triacylglycerol (18:1(9Z)/16:1(9Z)/16:1(9Z)) (MNXM1094216; biggM:tag1819Z1619Z1619Z)
- 1-tetradecanoyl-sn-glycero-3-phosphoethanolamine (MNXM1369092; chebi:84299), C19H40NO7P, charge 0, SMILES CCCCCCCCCCCCCC(=O)OC[C@@H](O)COP(=O)([O-])OCC[NH3+]

The same reaction in each source database:
- BiGG PLDAGAT_OLE_HDE_HDE_PE_9_c (Phospholipid: diacylglycerol acyltransferase (18:1(9Z)/16:1(9Z)/16:1(9Z))): 1-Acyl-sn-glycero-3-phosphoethanolamine (n-C14:0) + Triacylglycerol (18:1(9Z)/16:1(9Z)/16:1(9Z)) = 1,2-Diacyl-sn-glycerol (1-(9Z)-octadecenoyl,2-(9Z)-hexadecenoyl, 18:1(9Z)/16:1(9Z)) + Phosphatidylethanolamine(14:0/16:1(9Z))
